Curated chemical-gene interactions, Comparative Toxicogenomics Database
Organism: Homo sapiens

The compound binds to protein:
- DDC, GAD1, GAD2, HDC (PMID 35151785)
- BCHE (PMID 19715348)
- TF (PMID 18930948)

The compound analog results in decreased activity of protein:
- ACHE, BCHE (PMID 19715346)

The compound results in decreased activity of protein:
- ACHE (PMID 18555982)
- BCHE (PMID 17698511)

The compound results in increased metabolism of protein:
- ACHE (PMID 20412789)

Interactions in context:
- ACHE protein results in increased susceptibility to the compound (PMID 36849019)
- asoxime chloride binds to [the compound binds to ACHE protein] (PMID 33538594)
- asoxime chloride inhibits the reaction [the compound results in decreased activity of ACHE protein] (PMID 18555982, 28993240)
- benzohydroxamic acid analog inhibits the reaction [the compound results in decreased activity of ACHE protein] (PMID 27129421)
- HLo 7 inhibits the reaction [the compound results in decreased activity of ACHE protein] (PMID 18555982)
- N,N'-monomethylenebis(pyridiniumaldoxime) inhibits the reaction [the compound results in decreased activity of ACHE protein] (PMID 18555982)
- Physostigmine inhibits the reaction [the compound results in decreased activity of ACHE protein] (PMID 21402092, 21414391)
- [Physostigmine inhibits the reaction [the compound results in decreased activity of ACHE protein]] which results in decreased carbamoylation of ACHE protein (PMID 21402092)
- PON1 protein inhibits the reaction [the compound results in decreased activity of ACHE protein] (PMID 21329748)
- Pralidoxime Compounds inhibits the reaction [the compound results in decreased activity of ACHE protein] (PMID 18555982, 27129421)
- pralidoxime inhibits the reaction [the compound results in decreased activity of ACHE protein] (PMID 27129421)
- Pyridostigmine Bromide inhibits the reaction [the compound results in decreased activity of ACHE protein] (PMID 21414391)
- the compound binds to and results in decreased activity of ACHE protein (PMID 28892361, 33538594)
- BCHE protein results in decreased susceptibility to the compound (PMID 23044488, 31129133)
- PON1 protein inhibits the reaction [the compound results in decreased activity of BCHE protein] (PMID 21329748)
- the compound analog promotes the reaction [the compound binds to BCHE protein] (PMID 19715348)
- CES1 protein affects the metabolism of and results in decreased activity of the compound (PMID 12679808)
- the compound binds to [DDC protein binds to Pyridoxal Phosphate] (PMID 35151785)
- the compound binds to [GAD1 protein binds to Pyridoxal Phosphate] (PMID 35151785)
- the compound binds to [GAD2 protein binds to Pyridoxal Phosphate] (PMID 35151785)
- the compound binds to [HDC protein binds to Pyridoxal Phosphate] (PMID 35151785)
- PEPD protein results in increased hydrolysis of the compound (PMID 20176006, 22120822, 22677456)
- PON1 protein mutant form results in decreased susceptibility to the compound (PMID 23159884)
- PON1 protein mutant form results in increased hydrolysis of the compound (PMID 23159884)
- PON1 protein results in increased hydrolysis of the compound (PMID 16331452, 20176006, 23159884)

Effects on cell and tissue processes:
- MB327 inhibits the reaction [the compound results in decreased skeletal muscle contraction], in Muscle, Skeletal (PMID 29024789)
- the compound results in decreased skeletal muscle contraction, in Muscle, Skeletal (PMID 29024789)

Compound: Soman (MeSH D012999)
